Pathway figure: Global connectivity in genome-scale metabolic networks revealed by comprehensive FBA-based pathway analysis
Paper: Global connectivity in genome-scale metabolic networks revealed by comprehensive FBA-based pathway analysis. Yajie Gao, et al. BMC Microbiol. 2021;21:292. PMC8543872, F10

Caption: The wrong pathway from 5aizc to pyruvate calculated from GBA. Aspartate is a co-substrate for the first reaction but it cannot be produced from 5aizc. Therefore, no stoichiometrically balanced pathway from 5aizc can be obtained by FBA analysis. 5aizc: 5-amino-1-(5-phospho-D-ribosyl)imidazole-4-carboxylate; 25aics: (S)-2-[5-Amino-1-(5-phospho-D-ribosyl)imidazole-4-carboxamido]succinate
